# Flosequinan (USAN/INN)
KEGG drug D04195

[Properties]
- Formula: C11H10FNO2S
- Exact mass: 239.0416
- Mol weight: 239.27

[Efficacy]
- Antihypertensive, Vasodilator

[Classification]
- Anatomical Therapeutic Chemical (ATC) classification > C CARDIOVASCULAR SYSTEM > C01 CARDIAC THERAPY > C01D VASODILATORS USED IN CARDIAC DISEASES > C01DB Quinolone vasodilators > C01DB01 Flosequinan

[Comment]
- Quinolone derivative
- ATC code: C01DB01

[Cross-references]
- CAS: 76568-02-0
- PubChem: 47206141
- LigandBox: D04195
- J-GLOBAL: J22.166J
